TSPYL1: innate immunity interactions
Curated in InnateDB. Organism: Homo sapiens.

- APP interacts with TSPYL1 (physical association). protein array, PMID 21832049